Automatic matches of the figure's words to Homo sapiens gene names (unchecked): NLRP3, IL1B, IL6, TNF, MTOR

Caption: Mechanisms for and therapeutic targeting of trained immunity in intestinal inflammation. In the intestinal mucosa, trained immunity is induced by the repeated exposure of innate immune cells to microbial ligands. This immune phenomenon is characterized by epigenetic (e.g., increased H3K4me3 and H3K27ac) and metabolic reprogramming (e.g., enhanced glycolysis and glutamine metabolism). This results in the increased production of pro-inflammatory cytokines (TNF-α, IL-1β, and IL-6) and reactive oxygen species, which in turn contribute to the disruption of the epithelial barrier, the recruitment of immune cells, and the persistence of intestinal inflammation. Inflammatory bowel disease (IBD) is characterized by a self-perpetuating feedback loop that reinforces chronic inflammatory responses. At the same time, systemic signals have the ability to reprogram bone marrow progenitors, thereby fostering the continuous production of hyperresponsive myeloid cells (central trained immunity). The mevalonate pathway, metabolic reprogramming, the NLRP3 inflammasome, the AMPK–mTOR axis, and microbiota modulation are all potential therapeutic targets. The interactions shown in this figure represent a combination of evidence-supported mechanisms, proposed pathways, and speculative or hypothesis-generating concepts. While some processes are supported by experimental data, others are inferred from related fields, including inflammation biology and tumor microenvironment studies, and should be interpreted with caution. Figure was partly created with https://biorender.com/ (accessed on 19 March 2026)
Paper: From Chronic Inflammation to Cancer: The Role of Trained Immunity in IBD-Associated Colorectal Carcinogenesis. Ferenc Sipos, et al. Med Sci (Basel). 2026 Jun;14(2). PMC13205092, F1
Pathway figure: Mechanisms for and therapeutic targeting of trained immunity in intestinal inflammation
